7,8-Dihydrobiopterin (cpd01895) in ModelSEED biochemistry

formula C9H13N5O3, charge 0, mass 239.0; SMILES C[C@H](O)[C@H](O)C1=Nc2c([nH]c(=N)[nH]c2=O)NC1; InChIKey FEMXZDUTFRTWPE-DZSWIPIPSA-N

Synonyms: 2-amino-6-[(1R,2S)-1,2-dihydroxypropyl]-7,8-dihydropteridin-4(3H)-one; L-erythro-7,8-dihydrobiopterin; L-erythro-7,8-Dihydrobiopterin; L-erythro-q-Dihydrobiopterin; L-erythro-q-dihydrobiopterin; Quinonoid dihydrobiopterin; q-BH2

KEGG C02953; MetaCyc CPD-14202; ChEBI 43029

Formed in:
- O2 + Tetrahydrobiopterin + 1-Alkyl-sn-glycerol <=> H2O + 7,8-Dihydrobiopterin + 1-Hydroxyalkyl-sn-glycerol (rxn42339, EC 1.14.16.5)
- O2 + Anthranilate + Tetrahydrobiopterin <=> H2O + 7,8-Dihydrobiopterin (rxn44747, EC 1.14.16.3)
- 4alpha-hydroxy-5,6,7,8-tetrahydrobiopterin <=> H2O + 7,8-Dihydrobiopterin (rxn46151)
- NAD + Tetrahydrobiopterin <=> NADH + H+ + 7,8-Dihydrobiopterin (rxn47488)
- Dihydrobiopterin <=> 7,8-Dihydrobiopterin (rxn60490)
Consumed in:
- NADP + 7,8-Dihydrobiopterin <=> NADPH + H+ + Sepiapterin (rxn02132, EC 1.1.1.153)
- NADP + 7,8-Dihydrobiopterin <=> NADPH + H+ + sepiapterin (rxn49241)